Regulon: AHA_3778 regulon
Species: Aeromonas salmonicida subsp. salmonicida A449
Database: RegPrecise 3
Regulator family: GntR/MocR
Regulator locus tag: ASA_3803
Regulog: AHA_3778 - Psychromonadaceae/Aeromonadales
Regulator type: Transcription factor
Size: 3 genes in 1 operons
Method: comparative genomics reconstruction; positions are relative to the first gene's start codon

Regulated operons:
Operon PF02566-PF00581-PF00583
  Site: AATTGGTCTG-(13)-AATTGGTCGG-(6)-AAGGCCATTA at -109 (score 13.4)
  PF02566 (ASA_3804): Peroxiredoxin, OsmC-like protein
  PF00581 (ASA_3805): Rhodanese domain protein
  PF00583 (ASA_3806): GCN5-related N-acetyltransferase (GNAT) domain
